Relations of Homo sapiens SNX30 in Comparative Toxicogenomics Database, through Pathway Commons

SNX30 is affected by N(alpha)-methyl-L-tryptophan [PMID 31054353]; Resveratrol [PMID 23557933]; S-(1,2-dichlorovinyl)-L-cysteine [PMID 35811015]; benzo[a]pyrene [PMID 20106945, 21632981, 27901495, 30157460, 30453624]; bisphenol A [PMID 25181051, 29097150, 29275510, 30248606]; cadmium atom [PMID 35301059]; caffeine [PMID 35688186]; calcitriol [PMID 16002434]; cyclosporin A [PMID 27989131]; daidzein [PMID 27424125]; daidzein 7-O-beta-D-glucoside [PMID 27424125]; genistein [PMID 27424125]; genistein 7-O-beta-D-glucoside [PMID 27424125]; glycitein [PMID 27424125]; glycitin [PMID 27424125]; lipopolysaccharide [PMID 35811015]; methylarsonous acid [PMID 24625837]; sunitinib [PMID 31533062]; urethane [PMID 28818685]; valproic acid [PMID 15901671, 28001369].